A lipid-related gene of Danio rerio (LIPID MAPS Proteome Database).

Catalytic Activity: 1-phosphatidyl-1D-myo-inositol 4,5- bisphosphate + H(2)O = 1D-myo-inositol 1,4,5-trisphosphate + diacylglycerol.
Similarity: Contains 1 C2 domain.
Similarity: Contains 1 PI-PLC X-box domain.
Similarity: Contains 1 PI-PLC Y-box domain.
Similarity: Contains 1 SH3 domain.
Similarity: Contains 3 PH domains.
Similarity: Contains C2 domain.
Similarity: Contains Cdomain.
Similarity: Contains PI-PLC X-box domain.
Similarity: Contains PI-PLC Y-box domain.
GO function: phosphatidylinositol phospholipase C activity (IEA); signal transducer activity (IEA)
GO process: angiogenesis (IMP); artery morphogenesis (IMP); fin regeneration (IMP); granulocyte differentiation (IMP); hematopoietic stem cell differentiation (IMP); intracellular signal transduction (IEA); phospholipid catabolic process (IEA); regulation of angioblast cell migration involved in selective angioblast sprouting (IMP); regulation of heart contraction (IMP); vasculogenesis (IMP)
Domains: 1-phosphatidylinositol 4,5-bisphosphate phosphodiesterase gamma-1; C2 domain; EF-Hand 1, calcium-binding site; PLC-like phosphodiesterase, TIM beta/alpha-barrel domain; Phosphatidylinositol-4, 5-bisphosphate phosphodiesterase gamma; Phosphoinositide phospholipase C family; Phospholipase C, phosphatidylinositol-specific , X domain; Phospholipase C, phosphatidylinositol-specific, Y domain; Phospholipase C, phosphoinositol-specific, EF-hand-like; Pleckstrin homology domain; Pleckstrin homology-like domain; SH2 domain; SH3_domain

Together, these records describe plcg1, phospholipase C, gamma 1 (Danio rerio).